Organism: Streptomyces avermitilis (strain ATCC 31267 / DSM 46492 / JCM 5070 / NBRC 14893 / NCIMB 12804 / NRRL 8165 / MA-4680)

Sub-pathway: (R)-pantoate from 3-methyl-2-oxobutanoate
Step 1 of 2: 3-methyl-2-oxobutanoate hydroxymethyltransferase, gene panB (SAV_5943), UniProt Q82AW2, EC 2.1.2.11
  (6R)-5,10-methylene-5,6,7,8-tetrahydrofolate + 3-methyl-2-oxobutanoate + H2O = 2-dehydropantoate + (6S)-5,6,7,8-tetrahydrofolate [RHEA:11824]
  Cofactors: Mg(2+)
  Location: Cytoplasm
  Function: Catalyzes the reversible reaction in which hydroxymethyl group from 5,10-methylenetetrahydrofolate is transferred onto alpha-ketoisovalerate to form ketopantoate.
  Evidence for the pathway: by sequence model

Sub-pathway: beta-alanine from L-aspartate
Step 1 of 1: Aspartate 1-decarboxylase, gene panD (SAV_7245), UniProt Q826E8, EC 4.1.1.11
  L-aspartate + H(+) = beta-alanine + CO2 [RHEA:19497]
  Cofactors: pyruvate
  Location: Cytoplasm
  Function: Catalyzes the pyruvoyl-dependent decarboxylation of aspartate to produce beta-alanine.
  Evidence for the pathway: by sequence model

Sub-pathway: (R)-pantothenate from (R)-pantoate and beta-alanine
Step 1 of 1: Pantothenate synthetase, gene panC (SAV_4687), UniProt Q82EC8, EC 6.3.2.1
  (R)-pantoate + beta-alanine + ATP = (R)-pantothenate + AMP + diphosphate + H(+) [RHEA:10912]
  Location: Cytoplasm
  Function: Catalyzes the condensation of pantoate with beta-alanine in an ATP-dependent reaction via a pantoyl-adenylate intermediate.
  Evidence for the pathway: by sequence model

Pathway: (R)-pantothenate biosynthesis (cofactor biosynthesis) in Streptomyces avermitilis (strain ATCC 31267 / DSM 46492 / JCM 5070 / NBRC 14893 / NCIMB 12804 / NRRL 8165 / MA-4680).
